Organism: Homo sapiens
EC: 2.7.1.32;2.7.1.82

## Function
Has a key role in phospholipid biosynthesis and may contribute to tumor cell growth. Catalyzes the first step in phosphatidylcholine biosynthesis. Contributes to phosphatidylethanolamine biosynthesis. Phosphorylates choline and ethanolamine. Has higher activity with choline.

## Reactions catalysed
Choline => Phosphorylcholine

Enzyme or complex: Choline kinase alpha (CHKA, UniProt P35790)